a very long-chain fatty acyl-CoA + acetyl-CoA = a very-long-chain 3-oxoacyl-CoA + CoA
Rhea reaction RHEA:78895

Left side:
- a very long-chain fatty acyl-CoA [very long-chain fatty acyl-CoA(4−)]: CHEBI:138261; formula C22H31N7O17P3SR, charge -4; SMILES *C(=O)SCCNC(=O)CCNC(=O)[C@H](O)C(C)(C)COP(=O)([O-])OP(=O)([O-])OC[C@H]1O[C@@H](n2cnc3c(N)ncnc32)[C@H](O)[C@@H]1OP(=O)([O-])[O-]
- acetyl-CoA [acetyl-CoA(4−)]: CHEBI:57288; formula C23H34N7O17P3S, charge -4; SMILES CC(=O)SCCNC(=O)CCNC(=O)[C@H](O)C(C)(C)COP(=O)([O-])OP(=O)([O-])OC[C@H]1O[C@@H](n2cnc3c(N)ncnc32)[C@H](O)[C@@H]1OP(=O)([O-])[O-]
Right side:
- a very-long-chain 3-oxoacyl-CoA [very long-chain 3-oxoacyl-CoA(4−)]: CHEBI:90725; formula C24H33N7O18P3SR, charge -4; SMILES *C(=O)CC(=O)SCCNC(=O)CCNC(=O)[C@H](O)C(C)(C)COP(=O)([O-])OP(=O)([O-])OC[C@H]1O[C@@H](n2cnc3c(N)ncnc32)[C@H](O)[C@@H]1OP(=O)([O-])[O-]
- CoA [coenzyme A(4−)]: CHEBI:57287; formula C21H32N7O16P3S, charge -4; SMILES CC(C)(COP(=O)([O-])OP(=O)([O-])OC[C@H]1O[C@@H](n2cnc3c(N)ncnc32)[C@H](O)[C@@H]1OP(=O)([O-])[O-])[C@@H](O)C(=O)NCCC(=O)NCCS
Reaction SMILES (left to right): *C(=O)SCCNC(=O)CCNC(=O)[C@H](O)C(C)(C)COP(=O)([O-])OP(=O)([O-])OC[C@H]1O[C@@H](N2C=NC3=C2N=CN=C3N)[C@H](O)[C@@H]1OP(=O)([O-])[O-].CC(=O)SCCNC(=O)CCNC(=O)[C@H](O)C(C)(C)COP(=O)([O-])OP(=O)([O-])OC[C@H]1O[C@@H](N2C=NC3=C2N=CN=C3N)[C@H](O)[C@@H]1OP(=O)([O-])[O-]>>*C(=O)CC(=O)SCCNC(=O)CCNC(=O)[C@H](O)C(C)(C)COP(=O)([O-])OP(=O)([O-])OC[C@H]1O[C@@H](N2C=NC3=C2N=CN=C3N)[C@H](O)[C@@H]1OP(=O)([O-])[O-].CC(C)(COP(=O)([O-])OP(=O)([O-])OC[C@H]1O[C@@H](N2C=NC3=C2N=CN=C3N)[C@H](O)[C@@H]1OP(=O)([O-])[O-])[C@@H](O)C(=O)NCCC(=O)NCCS
Status: approved, chemically balanced.
Gene Ontology function: GO:0003988 acetyl-CoA C-acyltransferase activity
Comment: Parent reaction
Specific form of: an acyl-CoA + acetyl-CoA = a 3-oxoacyl-CoA + CoA (RHEA:21564)
General form of 8 reaction(s):
- 3-oxo-(6Z,9Z,12Z,15Z,18Z,21Z)-tetracosahexaenoyl-CoA + CoA = (4Z,7Z,10Z,13Z,16Z,19Z)-docosahexaenoyl-CoA + acetyl-CoA (RHEA:39131)
- 3-oxo-(6Z,9Z,12Z,15Z,18Z)-tetracosapentaenoyl-CoA + CoA = (4Z,7Z,10Z,13Z,16Z)-docosapentaenoyl-CoA + acetyl-CoA (RHEA:39147)
- docosanoyl-CoA + acetyl-CoA = 3-oxotetracosanoyl-CoA + CoA (RHEA:78567)
- tetracosanoyl-CoA + acetyl-CoA = 3-oxohexacosanoyl-CoA + CoA (RHEA:78639)
- 3-oxo-(15Z)-tetracosenoyl-CoA + CoA = (13Z)-docosenoyl-CoA + acetyl-CoA (RHEA:83083)
- 3-oxo-(17Z)-hexacosenoyl-CoA + CoA = (15Z)-tetracosenoyl-CoA + acetyl-CoA (RHEA:83127)
- octacosanoyl-CoA + acetyl-CoA = 3-oxo-triacontanoyl-CoA + CoA (RHEA:85327)
- hexacosanoyl-CoA + acetyl-CoA = 3-oxooctacosanyol-CoA + CoA (RHEA:85331)

Enzymes curated in Swiss-Prot (5 proteins, 3 organisms):
- Homo sapiens (Human): ACAA1, 3-ketoacyl-CoA thiolase, peroxisomal (P09110; physiological direction right-to-left; curator inference; PMID:11734571)
- Mus musculus (Mouse): Acaa1b, 3-ketoacyl-CoA thiolase B, peroxisomal (Q8VCH0; physiological direction right-to-left; by similarity); Acaa1a, 3-ketoacyl-CoA thiolase A, peroxisomal (Q921H8; physiological direction right-to-left; by similarity)
- Rattus norvegicus (Rat): Acaa1b, 3-ketoacyl-CoA thiolase B, peroxisomal (P07871; physiological direction right-to-left; by similarity); Acaa1a, 3-ketoacyl-CoA thiolase A, peroxisomal (P21775; physiological direction right-to-left; by similarity)
